Compound: Neoastilbin
KEGG compound C09803
Also called: (2S,3S)-Taxifolin 3-rhamnoside

## Properties
Formula: C21H22O11
Exact mass: 450.1162
Mol weight: 450.39

## Classification
Lipids > PK  Polyketides > PK12 Flavonoids > PK1214 Flavanones
Phytochemical compounds > Flavonoids > Flavonoids > Dihyroflavonols
Glycosides > O-glycosides > Flavonoid glycosides > Flavanones
Dietary phytochemicals [br08012.html] > Flavonoids

## Cross-references
CAS: 54081-47-9
PubChem: 11991
ChEBI: 27669
KNApSAcK: C00008706
NIKKAJI: J490.151G J665.433I
